Propanoate metabolism in Thermotoga maritima MSB8
Subsystem of Published model T_Maritima, a genome-scale metabolic model of Thermotoga maritima MSB8. It holds 1 reaction and 2 genes.
The model file names no subsystems; reactions are grouped by the subsystem or pathway that their identifiers have in BiGG, VMH, KEGG or MetaCyc, so a group may be only a fragment of its pathway.

- ATP + Bicarbonate + Propanoyl-CoA -> ADP + H+ + (S)-Methylmalonyl-CoA + Phosphate in the cytoplasm. Propionyl-CoA carboxylase (EC 6.4.1.3), encoded by TM_0716 and TM_0717.